Compound: Lumichrome
KEGG compound C01727
Also called: 7,8-Dimethylalloxazine

[Properties]
Formula: C12H10N4O2
Exact mass: 242.0804
Mol weight: 242.23

[Reactions]
Riboflavin + H2O <=> Ribitol + Lumichrome (R01732, EC 3.5.99.1)

[Pathways]
Riboflavin metabolism (map00740)

[Cross-references]
CAS: 1086-80-2
PubChem: 4864
ChEBI: 17781
KNApSAcK: C00030694
PDB-CCD: LUM[PDBj]
J-GLOBAL: J9.483H
